# IclR family transcriptional regulator, positive regulator for flagellar biogenesis
KEGG ortholog K20329
Symbol: qsmR

Pathways:
- Quorum sensing (map02024)

Functional classification:
- KEGG Orthology (KO) > Brite Hierarchies > Protein families: genetic information processing > Transcription factors
- Transcription factors > Prokaryotic type > Helix-turn-helix > IclR family

Cross-references:
- COG: COG1414

References:
- Kim J et al. Regulation of polar flagellum genes is mediated by quorum sensing and FlhDC in Burkholderia glumae. Mol Microbiol 64:165-79 (2007) doi:10.1111/j.1365-2958.2007.05646.x
